MNXR173766: L-tryptophan,NADPH:oxygen oxidoreductase (N-hydroxylating)

Reaction: N-hydroxy-L-tryptophan (MNXM2703) + NADP(+) (MNXM5) + H2O (WATER) = O2 (MNXM735438) + NADPH (MNXM738702) + L-tryptophan (MNXM741553)
Mass and charge balanced.
EC numbers: 1.14.13.125 (Transferred entry: 1.14.14.156)

The same reaction in each source database:
- ModelSEED rxn16426 (L-tryptophan,NADPH:oxygen oxidoreductase (N-hydroxylating); CYP79B1; CYP79B2; CYP79B3; R09583; tryptophan N-hydroxylase; tryptophan N-monooxygenase): NADPH + O2 + L-Tryptophan = H2O + NADP + N-Hydroxy-L-tryptophan
- ModelSEED rxn22367 (tryptophan N-hydroxylase; CYP79B1; CYP79B2; CYP79B3; L-tryptophan,NADPH:oxygen oxidoreductase (N-hydroxylating); RXN-12061.d; tryptophan N-monooxygenase): NADPH + O2 + L-Tryptophan = H2O + NADP + N-Hydroxy-L-tryptophan
